Organism: Bos taurus
Type: enzyme
General function: Involved in sequence-specific DNA binding

## Associated metabolites
Zinc

Protein: Zinc fingers and homeoboxes 1 (gene ZHX1, UniProt A8KC64, BMDBP02426)